Reaction: 2 H(+) + sarcosine + Thioredoxin + phosphate = methylamine + acetyl phosphate + trdox + H2O
Mass and charge balanced.
Compounds:
- H(+) (MNXM1; mnx:PROTON), H, charge 1, SMILES [H+]
- sarcosine (MNXM300; chebi:57433), C3H7NO2, charge 0, SMILES C[NH2+]CC(=O)[O-]
- Thioredoxin (MNXM741334; keggC:C00342), C10H14N4O4S2*4, charge 0, SMILES [*]N[C@@H](CS)C(=O)N[C@@H]([*])C(=O)N[C@@H]([*])C(=O)N[C@@H](CS)C([*])=O
- phosphate (MNXM9; chebi:43474), HO4P, charge -2, SMILES [H]OP(=O)([O-])[O-]
- methylamine (MNXM255; chebi:59338), CH6N, charge 1, SMILES [H]C([H])([H])[N+]([H])([H])[H]
- acetyl phosphate (MNXM280; chebi:22191), C2H3O5P, charge -2, SMILES CC(=O)OP(=O)([O-])[O-]
- trdox (MNXM729079; seedM:cpd11420), C10H13N4O4S2*4, charge 1, SMILES [*][NH2+][C@H]1CSSC[C@@H](C([*])=O)NC(=O)[C@H]([*])NC(=O)[C@H]([*])NC1=O
- H2O (WATER; mnx:WATER), H2O, charge 0, SMILES [H]O[H]

The same reaction in each source database:
- ModelSEED: H2O + Methanamine + Acetylphosphate + trdox = Phosphate + H+ + Sarcosine + trdrd

Names: acetyl-phosphate methylamine:thioredoxin disulfide oxidoreductase(N-methylglycine-forming); R07227; sarcosine reductase
EC numbers: 1.21.4.3 (sarcosine reductase)
Source identifiers: ModelSEED rxn11677
MetaNetX MNXR149822
